Organism: Homo sapiens
Source: CellChatDB complex, pathway

Members (3):
1. GUCA2A, GUCA2B, GUCY2C

Category: GUCA